Pathway figure: A schematic diagram illustrating the metabolic pathways that catabolize lysine
Paper: Metabolomic Analysis Reveals That the Drosophila melanogaster Gene lysine Influences Diverse Aspects of Metabolism. Samantha L. St. Clair, et al. Genetics. 2017 Dec;207(4):1255-1261. PMC5714445, F5
Automatic matches of the figure's words to Homo sapiens gene names (unchecked): AASS

Caption: A schematic diagram illustrating the metabolic pathways that catabolize lysine. Metabolites highlighted in red text were measured using a targeted metabolomics approach. Solid black arrows represent the LKRSDH-dependent pathway. Blue solid arrows indicate the postulated pipecolic acid pathway. Dashed arrows indicate those metabolic reactions are catalyzed by bacterial enzymes. *, saccharopine was undetectable in both control and mutant samples.
